iZ_1308: Unassigned
Organism: Escherichia coli O157:H7 str. EDL933
27 reactions and 34 genes.

reaction | equation | compartment | EC | gene rule | PMID
Aconitate isomerase (spontaneous) | Trans-Aconitate ⇌ Cis-Aconitate | cytosol | 5.3.3.7 | none (spontaneous) | -
Trans-aconitate methyltransferase | Trans-Aconitate + S-Adenosyl-L-methionine → E-3-carboxy-2-pentenedioate 6-methyl ester + S-Adenosyl-L-homocysteine | cytosol | 2.1.1.144 | Z2186 | -
Apolipoprotein N-acyltransferase (phosphatidylethanolamine, periplasm) | Applipoprotein + Phosphatidylethanolamine (dihexadecanoyl, n-C16:0) → 2-Acyl-sn-glycero-3-phosphoethanolamine (n-C16:0) + Lipoprotein | periplasm | - | lnt [Z0806] and lpp [Z2705] | -
Apolipoprotein N-acyltransferase (phosphatidylglycerol, periplasm) | Applipoprotein + Phosphatidylglycerol (dihexadecanoyl, n-C16:0) → 2-Acyl-sn-glycero-3-phosphoglycerol (n-C16:0) + Lipoprotein | periplasm | - | lnt [Z0806] and lpp [Z2705] | -
Catalase | 2 Hydrogen peroxide → 2 H2O + O2 | cytosol | 1.11.1.21, 1.11.1.6 | katE [Z2761] or katG [Z5497] | - Closed in the default model.
Carbamate kinase | ATP + CO2 + Ammonium ⇌ ADP + Carbamoyl phosphate + 2 H+ | cytosol | 2.7.2.2 | arcC [Z0676] or yahI [Z0412] or yqeA [Z4213] | -
Choline dehydrogenase | Choline + Nicotinamide adenine dinucleotide → Betaine aldehyde + H+ + Nicotinamide adenine dinucleotide - reduced | cytosol | 1.1.1.1 | betA [Z0398] | -
Betaine-aldehyde dehydrogenase | Betaine aldehyde + H2O + Nicotinamide adenine dinucleotide → Glycine betaine + 2 H+ + Nicotinamide adenine dinucleotide - reduced | cytosol | 1.2.1.8 | betB [Z0399] | -
Betaine-aldehyde dehydrogenase | Betaine aldehyde + H2O + Nicotinamide adenine dinucleotide phosphate → Glycine betaine + 2 H+ + Nicotinamide adenine dinucleotide phosphate - reduced | cytosol | 1.2.1.8 | betB [Z0399] | -
Cyanide sulfurtransferase | Hydrogen cyanide + Thiosulfate → H+ + Sulfite + Thiocyanate | cytosol | 2.8.1.1 | glpE [Z4785] | -
DsbA protein reoxidation reaction (aerobic) | Periplasmic protein disulfide isomerase I (reduced) [periplasm] + Ubiquinone-8 [cytosol] → Periplasmic protein disulfide isomerase I (oxidized) [periplasm] + Ubiquinol-8 [cytosol] | several | - | dsbA [Z5392] and dsbB [Z1948] | -
DsbA protein reoxidation reaction (anaerobic) | Periplasmic protein disulfide isomerase I (reduced) [periplasm] + Menaquinone 8 [cytosol] → Periplasmic protein disulfide isomerase I (oxidized) [periplasm] + Menaquinol 8 [cytosol] | several | - | dsbA [Z5392] and dsbB [Z1948] | -
DsbC:glutathione thiotransferase | Protein disulfide isomerase II (oxidized) + 2 Reduced glutathione → Protein disulfide isomerase II (reduced) + Oxidized glutathione | periplasm | - | dsbC [Z4231] | -
DsbD reductase | Fused thiol:disulfide interchange protein (oxidized) + Reduced thioredoxin → Fused thiol:disulfide interchange protein (reduced) + Oxidized thioredoxin | cytosol | - | (dsbD [Z5741] and trxC [Z3867]) or (dsbD [Z5741] and trxA [Z5291]) | -
DsbG:glutathione thiotransferase | Periplasmic disulfide isomerase/thiol-disulphide oxidase (oxidized) + 2 Reduced glutathione → Periplasmic disulfide isomerase/thiol-disulphide oxidase (reduced) + Oxidized glutathione | periplasm | - | dsbG [Z0748] | -
Flavodoxin reductase (NADPH) | 2 Flavodoxin semi oxidized + Nicotinamide adenine dinucleotide phosphate - reduced → 2 Flavodoxin reduced + H+ + Nicotinamide adenine dinucleotide phosphate | cytosol | - | (fldA [Z0832] and fpr [Z5469]) or (fldB [Z4233] and fpr [Z5469]) | -
Glutaredoxin reductase | Glutaredoxin (oxidized) + 2 Reduced glutathione → Glutaredoxin (reduced) + Oxidized glutathione | cytosol | 1.8.4.2 | grxB [Z1701] or grxC [Z5037] or ydhD [Z2676] or grxA [Z1076] | -
Glutathione peridoxase | 2 Reduced glutathione + Hydrogen peroxide → Oxidized glutathione + 2 H2O | cytosol | 1.11.1.9 | btuE [Z2739] | -
HCO3 equilibration reaction | CO2 + H2O ⇌ H+ + Bicarbonate | cytosol | 4.2.1.1 | yadF [Z0137] or cynT [Z0435] | -
Oxamate transcarbamoylase | Oxalureate + Phosphate → Carbamoyl phosphate + Oxamate | cytosol | 2.1.3.5 | - | -
Phosphonate hydrogenase (periplasm) | H2O + Phosphonate → Hydrogen + Phosphate | periplasm | - | phoA [Z0479] | -
Selenophosphate synthase | ATP + H2O + Selenide → AMP + Phosphate + Selenophosphate | cytosol | 2.7.9.3 | selD [Z2797] | -
Superoxide dismutase | 2 H+ + 2 Superoxide anion → Hydrogen peroxide + O2 | cytosol | 1.15.1.1 | sodA [Z5453] or sodB [Z2678] | - Closed in the default model.
Superoxide dismutase | 2 H+ + 2 Superoxide anion → Hydrogen peroxide + O2 | periplasm | 1.15.1.1 | sodC [Z2661] | - Closed in the default model.
Uricase | 2 H2O + O2 + Urate → Allantoin + CO2 + Hydrogen peroxide | cytosol | 1.7.3.3 | - | -
Hydrogen peroxide reductase (thioredoxin) | Hydrogen peroxide + Reduced thioredoxin → 2 H2O + Oxidized thioredoxin | cytosol | 1.11.1.15, 1.11.1.16 | (bcp [Z3739] and trxA [Z5291]) or (bcp [Z3739] and trxC [Z3867]) or btuE [Z2739] | -
Flavodoxin reductase (NADPH) | Flavodoxin (oxidized) - obsolete + H+ + Nicotinamide adenine dinucleotide phosphate - reduced → Flavodoxin (reduced) - obsolete + Nicotinamide adenine dinucleotide phosphate | cytosol | 1.19.1.1 | (fldA [Z0832] and fpr [Z5469]) or (fldB [Z4233] and fpr [Z5469]) | -

Genes: Z2186, lnt, lpp, katE, katG, betB, arcC, yahI, yqeA, betA, glpE, dsbA, dsbB, dsbC, dsbD, trxC, trxA, dsbG, fldA, fpr, fldB, grxB, grxC, ydhD, grxA, btuE, yadF, cynT, phoA, selD, sodA, sodB, sodC, bcp